RHEA:33483: ergosterol + an acyl-CoA = ergosteryl ester + CoA

Left side:
- ergosterol: CHEBI:16933; formula C28H44O, charge 0; SMILES CC(C)[C@@H](C)/C=C/[C@@H](C)[C@H]1CC[C@H]2C3=CC=C4C[C@@H](O)CC[C@]4(C)[C@H]3CC[C@]12C
- an acyl-CoA [acyl-CoA(4−)]: CHEBI:58342; formula C22H31N7O17P3SR, charge -4; SMILES [1*]C(=O)SCCNC(=O)CCNC(=O)[C@H](O)C(C)(C)COP(=O)([O-])OP(=O)([O-])OC[C@H]1O[C@@H](n2cnc3c(N)ncnc32)[C@H](O)[C@@H]1OP(=O)([O-])[O-]
Right side:
- ergosteryl ester: CHEBI:52320; formula C29H43O2R, charge 0; SMILES [1*]C(=O)O[C@H]1CC[C@@]2(C)C(=CC=C3[C@@H]4CC[C@H]([C@H](C)/C=C/[C@H](C)C(C)C)[C@@]4(C)CC[C@@H]32)C1
- CoA [coenzyme A(4−)]: CHEBI:57287; formula C21H32N7O16P3S, charge -4; SMILES CC(C)(COP(=O)([O-])OP(=O)([O-])OC[C@H]1O[C@@H](n2cnc3c(N)ncnc32)[C@H](O)[C@@H]1OP(=O)([O-])[O-])[C@@H](O)C(=O)NCCC(=O)NCCS
Reaction SMILES (left to right): [H][C@@]12CC[C@]([H])([C@H](C)/C=C/[C@H](C)C(C)C)[C@@]1(C)CC[C@@]1([H])/C2=C\C=C2\C[C@@H](O)CC[C@@]21C.[1*]C(=O)SCCNC(=O)CCNC(=O)[C@H](O)C(C)(C)COP(=O)([O-])OP(=O)([O-])OC[C@H]1O[C@@H](N2C=NC3=C2N=CN=C3N)[C@H](O)[C@@H]1OP(=O)([O-])[O-]>>[1*]C(=O)O[C@H]1CC[C@@]2(C)/C(=C\C=C3\[C@]4([H])CC[C@]([H])([C@H](C)/C=C/[C@H](C)C(C)C)[C@@]4(C)CC[C@@]32[H])C1.CC(C)(COP(=O)([O-])OP(=O)([O-])OC[C@H]1O[C@@H](N2C=NC3=C2N=CN=C3N)[C@H](O)[C@@H]1OP(=O)([O-])[O-])[C@@H](O)C(=O)NCCC(=O)NCCS
Status: approved, chemically balanced.

Enzymes curated in Swiss-Prot (1 proteins, 1 organisms):
- Saccharomyces cerevisiae (strain ATCC 204508 / S288c) (Baker's yeast): ARE2, Sterol O-acyltransferase 2 (P53629; physiological direction left-to-right; experimental; PMID:10672016)

Literature: PMID:10672016
